Schematic model showing: When the cells are subjected to external stimuli, NFKB1 could enter the nucleus and exert its transcription factor function
SERPIND1 Affects the Malignant Biological Behavior of Epithelial Ovarian Cancer via the PI3K/AKT Pathway: A Mechanistic Study. Qian Guo, et al. Front Oncol. 2019;9:954. PMC6788328, F6

Schematic model showing: When the cells are subjected to external stimuli, NF-κB1 could enter the nucleus and exert its transcription factor function. The transcription factor NF-κB1 could bind to the promoter region of SERPIND1 and regulate SERPIND1 expression, which in turn could affect the PI3K/AKT pathway and promote the malignant biological behavior of ovarian cancer cells.

Possible Homo sapiens genes, matched automatically to the figure's text: AKT1, AKT2, AKT3, PIK3R1, PIK3R2, ARHGEF7, CBFA2T2, PPP1R13B, PPP1R12C, CUX1, SART3, SERPIND1, RELA, SYT1, GORASP1, WNK1, CD40, ASCC1, H3P40
